Pathway figure: GLK Transcription Factors Coordinate Expression of the Photosynthetic Apparatus in Arabidopsis
Paper: GLK Transcription Factors Coordinate Expression of the Photosynthetic Apparatus in Arabidopsis. Mark T. Waters, et al. Plant Cell. 2009 Apr;21(4):1109-1128. PMC2685620, F4
Text mining of the figure suggests these Homo sapiens genes: SIRPA, CHRDL1, MVP, PORCN

Caption: Effect of GLK1 and GLK2 Induction on the Chlorophyll Biosynthetic Pathway.Schematic of the chlorophyll biosynthetic pathway with steps with significant changes in gene transcript levels following GLK induction depicted with black arrows; the relative strength of induction is reflected in the thickness of the arrow. Nonsignificantly changed steps and pathways are depicted with gray arrows. Values represent the mean fold ratio (mFR) change in gene expression (induced relative to noninduced) following induction of GLK1 and GLK2. For clarity, only genes with significantly changed transcript levels are shown for each step. Significance threshold of P ≤ 0.05, n ≥ 3 biological replicates. ns, not significant. Circled numbers refer to enzymatic steps listed in Supplemental Table 6 online, which details the changes in all genes involved in this pathway. Steps inhibited by DP are also shown. The genes are HEMA1; GUN4; CHLH; CHLM, Mg-protoporphyrin IX methyl transferase; CRD1, Mg-protoporphyrin IX monomethyl ester cyclase; PORA/PORB/PORC, protochlorophyllide oxidoreductase A/B/C; CAO; MgProtoME, magnesium protoporphyrin monomethyl ester; DVP, divinylprotochlorophyllide; and MVP, monovinylprotochlorophyllide.
